Organism: Homo sapiens

Ligands in cell-cell communication lists:
1. AVP (Vasopressin-neurophysin 2-copeptin): listed by NicheNet v1; predicted
2. DSG2 (Desmoglein-2): listed by NicheNet v1; predicted
3. EGF (Pro-epidermal growth factor): listed by NicheNet v1; predicted
4. HMGB2 (High mobility group protein B2): listed by NicheNet v1; predicted
5. ITGB1 (Integrin beta-1): listed by NicheNet v1; predicted
6. WNT5A (Protein Wnt-5a): listed by NicheNet v1; predicted

Receptor: DAB2
Protein name: Disabled homolog 2